# autophagy-related protein 30
KEGG ortholog K22259
Symbol: ATG30

[Functional classification]
KEGG Orthology (KO) > Brite Hierarchies > Protein families: genetic information processing > Membrane trafficking
Membrane trafficking > Autophagy > Pexophagy > Cargo receptors

[References]
Farre JC et al. PpAtg30 tags peroxisomes for turnover by selective autophagy. Dev Cell 14:365-76 (2008) doi:10.1016/j.devcel.2007.12.011
